MNXR110451: reaction in the MetaNetX namespace

Reaction: H(+) (MNXM1) + 10-carboxy-13-deoxycarminomycin (MNXM6625) + methanol (MNXM729799) = rhodomycin D (MNXM7743) + H2O (WATER)
Mass and charge balanced.
EC numbers: 3.1.1

The same reaction in each source database:
- KEGG R06685: Rhodomycin D + H2O <=> 10-Carboxy-13-deoxycarminomycin + Methanol
- MetaCyc RXN-14856: rhodomycinone D + H2O => 10-carboxy-3-deoxycarminomycin + methanol + H+
- Rhea 40247: rhodomycin D + H2O = 10-carboxy-13-deoxycarminomycin + methanol + H(+)
- ModelSEED rxn39751: H2O + Rhodomycin D = H+ + Methanol + D 788-1
- ModelSEED rxn43993: H2O + Rhodomycin D = H+ + Methanol + 10-carboxy-3-deoxycarminomycin
